MNXR146167: Phytoene synthase

Reaction: 2 diphosphate + all-trans-phytoene = 2 (2E,6E,10E)-geranylgeranyl diphosphate
Mass and charge balanced.
Compounds:
- diphosphate (MNXM11; chebi:33019), HO7P2, charge -3, SMILES [H]OP(=O)([O-])OP(=O)([O-])[O-]
- all-trans-phytoene (MNXM1370263; chebi:8191), C40H64, charge 0, SMILES CC(C)=CCC/C(C)=C/CC/C(C)=C/CC/C(C)=C/C=C/C=C(\C)CC/C=C(\C)CC/C=C(\C)CCC=C(C)C
- (2E,6E,10E)-geranylgeranyl diphosphate (MNXM728266; chebi:58756), C20H33O7P2, charge -3, SMILES CC(C)=CCC/C(C)=C/CC/C(C)=C/CC/C(C)=C/COP(=O)([O-])OP(=O)([O-])[O-]
EC numbers: 2.5.1.32 (15-cis-phytoene synthase)

The same reaction in each source database:
- BiGG PSY (Phytoene synthase): 2 H+ + All-trans-Phytoene + 2 Diphosphate = 2 Geranylgeranyl diphosphate C20H33O7P2
- BiGG PSY_h (Phytoene synthase): All-trans-Phytoene + 2 Diphosphate = 2 Geranylgeranyl diphosphate C20H33O7P2
- KEGG R07916 (geranylgeranyl-diphosphate:geranylgeranyl-diphosphate geranylgeranyltransferase): 2 Geranylgeranyl diphosphate <=> all-trans-Phytoene + 2 Diphosphate
- SABIO-RK 13051: 2 Geranylgeranyl diphosphate = 2 Diphosphate + Phytoene
- ModelSEED rxn28800 (RXN1F-144.d): 2 Geranylgeranyl diphosphate = 2 PPi + 2 H+ + Phytoene
